nemRA-gloA
Escherichia coli K-12 MG1655, RegulonDB 14.5

Location: 1726023-1728244, forward strand
Promoter sequences: the transcription start is the capital letter

Genes in order:
1. nemR (b1649): DNA-binding transcriptional repressor NemR
2. nemA (b1650): N-ethylmaleimide reductase
3. gloA (b1651): lactoylglutathione lyase

Transcription units:
- nemR. Weak evidence.
- nemA. Weak evidence, PMID 18567656.
- nemR, nemA, from promoter nemRp (sigma70), start -2 from nemR, sequence gttaatgtccaaagtagcaactttgcttgcactagaccgactggtctactacactccaacGcatgaacaaacacaccgaac; repressed by NemR, RutR. Strong evidence, PMID 18567656, 23506073.
- nemR, nemA, gloA, from promoter nemRp (sigma70), start -2 from nemR, sequence gttaatgtccaaagtagcaactttgcttgcactagaccgactggtctactacactccaacGcatgaacaaacacaccgaac; repressed by NemR, RutR. Strong evidence, PMID 23506073, 23646895.
- gloA, from promoter gloAp (sigma70), start -36 from gloA, sequence ttacccgacgttgtaatccaacattgcgagcggcgtaaagccgccgctatactaaaacaaCattttgaatctgttagccat. Strong evidence, PMID 23506073.
